PurR regulon
Lactobacillus salivarius subsp. salivarius UCC118, RegPrecise 3

Biological process: Purine metabolism
Effector: 5-phosphoribosyl 1-pyrophosphate
Regulator family: PurR
Regulator locus tag: LSL_0315
Regulog: PurR - Lactobacillaceae
Regulator type: Transcription factor
Regulation mode: repressor
Size: 14 genes in 4 operons
Method: comparative genomics reconstruction; positions are relative to the first gene's start codon

Regulated operons:
Operon guaC
  Site: AAACACGAACATT at -130 (score 5.6)
  guaC (LSL_1139): GMP reductase (EC 1.7.1.7)
Operon purC-purS-purQ-purL-purF-purM-purN-purH-purD
  Site: AAAGACGAACAAT at -27 (score 5.2)
  purC (LSL_0663): Phosphoribosylaminoimidazole-succinocarboxamide synthase (EC 6.3.2.6)
  purS (LSL_0664): Phosphoribosylformylglycinamidine synthase, PurS subunit (EC 6.3.5.3)
  purQ (LSL_0665): Phosphoribosylformylglycinamidine synthase, glutamine amidotransferase subunit (EC 6.3.5.3)
  purL (LSL_0666): Phosphoribosylformylglycinamidine synthase, synthetase subunit (EC 6.3.5.3)
  purF (LSL_0667): Amidophosphoribosyltransferase (EC 2.4.2.14)
  purM (LSL_0668): Phosphoribosylformylglycinamidine cyclo-ligase (EC 6.3.3.1)
  purN (LSL_0669): Phosphoribosylglycinamide formyltransferase (EC 2.1.2.2)
  purH (LSL_0670): IMP cyclohydrolase (EC 3.5.4.10) / Phosphoribosylaminoimidazolecarboxamide formyltransferase (EC 2.1.2.3)
  purD (LSL_0671): Phosphoribosylamine--glycine ligase (EC 6.3.4.13)
Operon purE-purK-purB
  Site: AAATTCGAATTTT at -68 (score 4.1)
  purE (LSL_0515): Phosphoribosylaminoimidazole carboxylase catalytic subunit (EC 4.1.1.21)
  purK (LSL_0516): Phosphoribosylaminoimidazole carboxylase ATPase subunit (EC 4.1.1.21)
  purB (LSL_0517): Adenylosuccinate lyase (EC 4.3.2.2)
Operon purR
  Site: AAAAACGAACTTT at -116 (score 5.4)
  purR (LSL_0315): Purine metabolism transcriptional regulator PurR, PurR family
